Organism: Oceanicola batsensis HTCC2597
Source: RegPrecise 3
Regulator type: Transcription factor
Regulation mode: activator
Size: 13 genes in 6 operons
Method: comparative genomics reconstruction; positions are relative to the first gene's start codon

Regulated operons:
Operon cadR2-PF02694-PF01841-czcD3
  Sites: AAGCTACAGTGGGTAGAGGTT at -124 (score 5.1); AAGCTACAGTCGCTGTAGCAA at -45 (score 4.9)
  cadR2 (OB2597_05245): Cadmium resistance transcriptional regulator, MerR family
  PF02694 (OB2597_05250): Protein of unknown function UPF0060
  PF01841 (OB2597_05255): Transglutaminase-like protein
  czcD3 (OB2597_05260): Co/Zn/Cd efflux protein
Operon PF03734
  Site: AACCTCTAGTAGCTTTAGGAG at -150 (score 5.3)
  PF03734 (OB2597_16567): hypothetical protein
Operon cadR-czcD
  Site: ATCCTCTAGCTACTGTAGGTT at -134 (score 5.7)
  cadR (OB2597_16642): Cadmium resistance transcriptional regulator, MerR family
  czcD (OB2597_16647): Co/Zn/Cd efflux protein
Operon PF01841-czcD2-PF11964
  Site: AAGCTACAGTGACTGTAGCAA at -57 (score 5.1)
  PF01841 (OB2597_16652): Transglutaminase-like protein
  czcD2 (OB2597_16657): Co/Zn/Cd efflux protein
  PF11964 (OB2597_16662): hypothetical protein
Operon cadA
  Site: AAGCTCTAGTTACTGTAGGGG at -228 (score 5.3)
  cadA (OB2597_16572): Lead, cadmium, zinc and mercury transporting ATPase (EC 3.6.3.3)
Operon cadA-copG
  Site: AACCTACAGTTGCTGTAGGTC at -62 (score 5)
  cadA (OB2597_05215): Lead, cadmium, zinc and mercury transporting ATPase (EC 3.6.3.3)
  copG (OB2597_05210): Predicted metal binding protein

Regulon: CadR-PbrR regulon
Biological process: Lead resistance; Cadmium resistance
Effector: Lead ion, (Pb2+); Cadmium, ion (Cd2+)
Regulator family: MerR
Regulator locus tag: OB2597_16642, OB2597_05245, OB2597_16332, OB2597_04875
Regulog: CadR-PbrR - Rhodobacterales
